Relations of Homo sapiens MAPRE3 in PhosphoSitePlus, through Pathway Commons

MAPRE3 has its phosphorylation controlled by AURKA [PMID 19696028, 21712546, 23186163, 23712260, 24719451, 27251275 and 1 more]; AURKB [PMID 19696028, 21712546, 23186163, 23712260, 24719451, 27251275 and 1 more].